Biosynthesis of guanitrypmycin C3-4 in Streptomyces lavendulae NRRL B-2774

Organism: Streptomyces lavendulae NRRL B-2774 (NCBI taxon 1883)
Biosynthetic class: NRPS, Type V
Locus: NZ_JOEW01000030.1, positions 136009-138036. Evidence linking the locus to the compound: Heterologous expression [doi:10.1021/acs.orglett.9b03491]
Annotation: completeness complete, quality high, entry pending.

Compounds
- guanitrypmycin C3-4: C27H22N8O3, 506.1815 Da; class Tryptophan-derived, Diketopiperazine; SMILES O=C([C@H]1N2[C@]3([H])[C@](C(C=CC=C4)=C4N3)(C5=NC(NC=N6)=C6C(N5)=O)C1)N[C@@H](CC7=CNC8=C7C=CC=C8)C2=O; structure evidence: NMR [doi:10.1021/acs.orglett.9b03491]; Mass spectrometry [doi:10.1021/acs.orglett.9b03491]

Genes, in cluster order
- IF07_RS0126325 (WP_078950527.1): tRNA-dependent cyclodipeptide synthase. predicted role: biosynthetic; domains cycdipepsynth, CDPS

References: doi:10.1021/acs.orglett.9b03491